biphenyl
Homo sapiens, Comparative Toxicogenomics Database, MeSH C010574

Biphenyl results in decreased activity of protein:
- CYP1A2 (PMID 15916432)
- ESR1 (PMID 22562034)

Biphenyl binds to protein:
- CYP2A13 (PMID 27137136)

Biphenyl results in increased activity of protein:
- NR1I3 (PMID 28927721)

Interactions in context:
- CYP1A1 protein results in increased oxidation of biphenyl (PMID 27137136)
- CYP1A2 protein results in increased oxidation of biphenyl (PMID 27137136)
- biphenyl binds to and results in decreased activity of CYP1B1 protein (PMID 19563207)
- CYP2A13 protein results in increased oxidation of biphenyl (PMID 27137136)
